Possible Homo sapiens genes, matched automatically to the figure's text: ELK1, ETS1, MYC, DROSHA, DGCR8, KDM6A, KDM6B, EGFR, AGO2

Caption: MicroRNA genes are transcribed from intergenic or intragenic regions of noncoding RNA transcripts mediated by RNA polymerase II, called primary miRNAs (pri-miRNA). These long pri-miRNAs are processed by the DROSHA-DGCR8 complex to form precursor miRNAs (pre-miRNAs) of approximately 60 nucleotides in length. EXPO5 mediates the export of these pre-miRNAs to the cytoplasm for further processing by DICER. DICER is a ribonuclease, which cleaves pre-miRNAs to form mature miRNAs of approximately 20 nucleotides in length. One of the strands of mature miRNA (guide strand) gets incorporated into RISC (RNAi induced silencing complex) involving DICER and AGO2 enzymes to target mRNAs to cause degradation or translational suppression of gene. The canonical miRNA biogenesis pathway is significantly perturbed in cancer by several proteins at various stages, as highlighted. At the gene level, transcripts are altered in cancer by transcription factors such as MYC or by epigenetic modifications. DROSHA mediated miRNA processing is suppressed in cancer by hypoxia, involving ETS1/ELK1 transcriptional repression of the DROHSA gene. Several studies have highlighted DICER downregulation in cancer mediated by several factors such as TAP63, hypoxia-mediated epigenetic changes, and miR-103/107. EGFR has been reported to bind to AGO2, resulting in phosphorylated AGO2 with decreased association to RISC. TRBP is TAR RNA binding protein.
Paper: MicroRNA deregulation in cancer cells and the tumor microenvironment. Rajesha Rupaimoole, et al. Cancer Discov. ;6(3):235-246. PMC4783232, Figure 1
Pathway figure: MicroRNA deregulation in cancer cells and the tumor microenvironment
